MNXR166406: reaction in the MetaNetX namespace

Reaction: octadecanoyl-CoA (MNXM1104352) + AH2 (MNXM1105763) + O2 (MNXM735438) = (9Z)-octadecenoyl-CoA (MNXM1364155) + A (MNXM35) + 2 H2O (WATER)
Not balanced or not checked.
Compounds:
- octadecanoyl-CoA (MNXM1104352; chebi:57394), C39H66N7O17P3S, charge -4, SMILES CCCCCCCCCCCCCCCCCC(=O)SCCNC(=O)CCNC(=O)[C@H](O)C(C)(C)COP(=O)([O-])OP(=O)([O-])OC[C@H]1O[C@@H](N2C=NC3=C2N=CN=C3N)[C@H](O)[C@@H]1OP(=O)([O-])[O-]
- AH2 (MNXM1105763; chebi:17499), H4*, charge 0, SMILES [H][*]([H])([H])[H]
- O2 (MNXM735438; chebi:15379), O2, charge 0, SMILES O=O
- (9Z)-octadecenoyl-CoA (MNXM1364155; chebi:57387), C39H64N7O17P3S, charge -4, SMILES CCCCCCCC/C=C\CCCCCCCC(=O)SCCNC(=O)CCNC(=O)[C@H](O)C(C)(C)COP(=O)([O-])OP(=O)([O-])OC[C@H]1O[C@@H](N2C=NC3=C2N=CN=C3N)[C@H](O)[C@@H]1OP(=O)([O-])[O-]
- A (MNXM35; chebi:13193), H4*, charge 0, SMILES [H][*]([H])([H])[H]
- H2O (WATER; mnx:WATER), H2O, charge 0, SMILES [H]O[H]

The same reaction in each source database:
- Rhea 25416: octadecanoyl-CoA + AH2 + O2 = (9Z)-octadecenoyl-CoA + A + 2 H2O
